Lipopolysaccharide biosynthesis in Shewanella frigidimarina (strain NCIMB 400)

Class: Bacterial outer membrane biogenesis

Member: 2-dehydro-3-deoxyphosphooctonate aldolase, gene kdsA (Sfri_0728), UniProt Q087H9, EC 2.5.1.55
  D-arabinose 5-phosphate + phosphoenolpyruvate + H2O = 3-deoxy-alpha-D-manno-2-octulosonate-8-phosphate + phosphate [RHEA:14053]
  Location: Cytoplasm
  Evidence for the pathway: by sequence model
Member: 8-amino-3,8-dideoxy-manno-octulosonate cytidylyltransferase, gene kdsB (Sfri_1759), UniProt Q083F6, EC 2.7.7.90
  8-amino-3,8-dideoxy-alpha-D-manno-octulosonate + CTP = CMP-8-amino-3,8-dideoxy-alpha-D-manno-oct-2-ulosonate + diphosphate [RHEA:49284]
  Location: Cytoplasm
  Function: Activates KDO8N (a required 8-carbon sugar) for incorporation into bacterial lipopolysaccharide in the Shewanella genus.
  Evidence for the pathway: by sequence model
